Organism: Erwinia tasmaniensis (strain DSM 17950 / CFBP 7177 / CIP 109463 / NCPPB 4357 / Et1/99)

Sub-pathway: UDP-4-deoxy-4-formamido-beta-L-arabinose from UDP-alpha-D-glucuronate
Step 1 of 3: Bifunctional polymyxin resistance protein ArnA, gene arnA (ETA_23810), UniProt B2VBI9, EC 2.1.2.13, 1.1.1.305
  UDP-alpha-D-glucuronate + NAD(+) = UDP-beta-L-threo-pentopyranos-4-ulose + CO2 + NADH [RHEA:24702]
  UDP-4-amino-4-deoxy-beta-L-arabinose + (6R)-10-formyltetrahydrofolate = UDP-4-deoxy-4-formamido-beta-L-arabinose + (6S)-5,6,7,8-tetrahydrofolate + H(+) [RHEA:24706]
  Function: Bifunctional enzyme that catalyzes the oxidative decarboxylation of UDP-glucuronic acid (UDP-GlcUA) to UDP-4-keto-arabinose (UDP-Ara4O) and the addition of a formyl group to UDP-4-amino-4-deoxy-L-arabinose (UDP-L-Ara4N) to form UDP-L-4-formamido-arabinose (UDP-L-Ara4FN). The modified arabinose is attached to lipid A and is required for resistance to polymyxin and cationic antimicrobial peptides.
  Evidence for the pathway: by sequence model
Step 2 of 3: UDP-4-amino-4-deoxy-L-arabinose--oxoglutarate aminotransferase, gene arnB (ETA_23830), UniProt B2VBJ1, EC 2.6.1.87
  UDP-4-amino-4-deoxy-beta-L-arabinose + 2-oxoglutarate = UDP-beta-L-threo-pentopyranos-4-ulose + L-glutamate [RHEA:24710]
  Cofactors: pyridoxal 5'-phosphate
  Evidence for the pathway: by sequence model
Step 3 of 3: Bifunctional polymyxin resistance protein ArnA, gene arnA (ETA_23810), UniProt B2VBI9, EC 2.1.2.13, 1.1.1.305
  UDP-alpha-D-glucuronate + NAD(+) = UDP-beta-L-threo-pentopyranos-4-ulose + CO2 + NADH [RHEA:24702]
  UDP-4-amino-4-deoxy-beta-L-arabinose + (6R)-10-formyltetrahydrofolate = UDP-4-deoxy-4-formamido-beta-L-arabinose + (6S)-5,6,7,8-tetrahydrofolate + H(+) [RHEA:24706]
  Evidence for the pathway: by sequence model

Pathway: UDP-4-deoxy-4-formamido-beta-L-arabinose biosynthesis (nucleotide-sugar biosynthesis) in Erwinia tasmaniensis (strain DSM 17950 / CFBP 7177 / CIP 109463 / NCPPB 4357 / Et1/99).
